Organism: Homo sapiens

Regulation collected from pathway and interaction resources:
- NOTCH1 (Neurogenic locus notch homolog protein 1) activates [this gene product] [CellCall, HPRD, SPIKE, Wang; PMID 10935626, 12486116, 16713569]
- POFUT1 (GDP-fucose protein O-fucosyltransferase 1) activates [this gene product] [SignaLink3; PMID 15380241, 23331499]
- SIX1 (Homeobox protein SIX1) activates [this gene product] [SPIKE; PMID 14695375]
- Signalling regulators without a cited paper, each inhibits [this gene product]: HES7 [KEGG-MEDICUS]
- NOTCH1 (Neurogenic locus notch homolog protein 1) induces transcription of [this gene product] [SIGNOR; PMID 15207708, 22298955]
- MESP2 (Mesoderm posterior protein 2) induces transcription of [this gene product] [ExTRI, KEGG-MEDICUS; PMID 15902259]
- hsa-miR-125a targets the mRNA of [this gene product] [miRTarBase; PMID 23484856]

Intercellular roles and location: ecm, extracellular, intracellular, ligand, transmembrane
NetPath pathways: Notch
SignaLink pathways: Notch

Target: LFNG
Identifier: Q8NES3
Protein name: Beta-1,3-N-acetylglucosaminyltransferase lunatic fringe